MNXR146969: glutathione thiolesterase

Reaction: an S-acylglutathione + H2O = glutathione + a carboxylate
Not balanced or not checked.
Compounds:
- an S-acylglutathione (MNXM4816; chebi:60058), C11H15N3O7S*, charge -1, SMILES [*]C(=O)SC[C@H](NC(=O)CC[C@H]([NH3+])C(=O)[O-])C(=O)NCC(=O)[O-]
- H2O (WATER; mnx:WATER), H2O, charge 0, SMILES [H]O[H]
- glutathione (MNXM490899; chebi:57925), C10H16N3O6S, charge -1, SMILES [NH3+][C@@H](CCC(=O)N[C@@H](CS)C(=O)NCC(=O)[O-])C(=O)[O-]
- a carboxylate (MNXM739617; metacycM:Carboxylates), CO2*, charge -1, SMILES [*]C(=O)[O-]
EC numbers: 3.1.2.7 (glutathione thiolesterase)

The same reaction in each source database:
- MetaCyc GLUTATHIONE-THIOESTERASE-RXN: an S-acylglutathione + H2O => a carboxylate + glutathione + H+
